Pathway figure: A novel miR-34a target, protein kinase D1, stimulates cancer stemness and drug resistance through GSK3/Beta-catenin signaling in breast cancer
Paper: A novel miR-34a target, protein kinase D1, stimulates cancer stemness and drug resistance through GSK3/β-catenin signaling in breast cancer. Do Yeon Kim, et al. Oncotarget. 2016 Mar 22;7(12):14791-14802. PMC4924752, F6
Automatic matches of the figure's words to Homo sapiens gene names (unchecked): PRKD1, GSK3B, GSK3A

Caption: miR-34a directly suppresses PRKD1 and CRT0066101 inhibits autophosphorylated PKD/PKCμ. The two directions represent differential regulation of self-renewal capacity in BCSC and drug resistance in MCF-7-ADR cells through GSK3/β-catenin signaling.
